Organism: Bos taurus
Type: enzyme
EC: 3.4.14.5
General function: Amino acid transport and metabolism
Specific function: Cell surface glycoprotein receptor involved in the costimulatory signal essential for T-cell receptor (TCR)-mediated T-cell activation. Acts as a positive regulator of T-cell coactivation, by binding at least ADA, CAV1, IGF2R, and PTPRC. Its binding to CAV1 and CARD11 induces T-cell proliferation and NF-kappa-B activation in a T-cell receptor/CD3-dependent manner. Its interaction with ADA also regulates lymphocyte-epithelial cell adhesion. In association with FAP is involved in the pericellular proteolysis of the extracellular matrix (ECM), the migration and invasion of endothelial cells into the ECM. May be involved in the promotion of lymphatic endothelial cells adhesion, migration and tube formation. When overexpressed, enhanced cell proliferation, a process inhibited by GPC3. Acts also as a serine exopeptidase with a dipeptidyl peptidase activity that regulates various physiological processes by cleaving peptides in the circulation, including many chemokines, mitogenic growth factors, neuropeptides and peptide hormones. Removes N-terminal dipeptides sequentially from polypeptides having unsubstituted N-termini provided that the penultimate residue is proline.

Associated metabolites
Hydroxyproline

Protein: Dipeptidyl peptidase 4 (gene DPP4, UniProt P81425, BMDBP00799)